Ceramide structure and synthesis
Mitochondrial Homeostasis Mediates Lipotoxicity in the Failing Myocardium. Tom Kretzschmar, et al. Int J Mol Sci. 2021 Feb;22(3):1498. PMC7867320, F1

Ceramide structure and synthesis. (a) Schematic diagram illustrating ceramide structure. (b) Simplified ceramide synthesis pathways with essential enzymes in the respective pathway. (c) Schematic presentation of ceramide synthase structure based on previous findings [,,,,,,,,].
